Bayesian Brain Immune and Microglia Module
Alzheimer's Disease: New Data Highlight Nonneuronal Cell Types and the Necessity for Presymptomatic Prevention Strategies. Sam Gandy. Biol Psychiatry. ;75(7):553-557. PMC4013678, Figure 2

The Bayesian Brain Immune and Microglia Module. A module that correlates with multiple late-onset Alzheimer's disease (LOAD) clinical covariates and is enriched for immune functions and pathways related to microglia activity (prefrontal cortex module shown). (Inner networks) The prefrontal cortex module is enriched in genes that can be classified as members of the complement cascade (complement), toll-like receptor signaling (toll-like), chemokines/cytokines (cytokines), the major histocompatibility complex (MHC), or Fc-receptor system (Fc). The direction and strength of interactions between these pathways are collected across all gene–gene causal relationships that span different pathways. The minimum line width corresponds to a single interaction (MHC–toll-like) and scales linearly to a maximum of 17 interactions (Fc–complement). (Outer networks) Each color-coded group of genes consists of the core members of the different families, and genes that are causally related to a given family. Core family members of each pathway are shaded darkly, whereas square nodes in any family denote literature-supported nodes (at least two PubMed [http://www.ncbi.nlm.nih.gov/pubmed.] abstracts implicating the gene or final protein complex in LOAD or a model of LOAD). Labeled nodes are either highly connected in the original network, literature-implicated LOAD genes, or core members of one of the five immune families. Node size is proportional to connectivity in the module. Reprinted from Zhang et al. () with permission from Elsevier, copyright 2013.

Possible Homo sapiens genes, matched automatically to the figure's text: MYO1G, PTPN6, FPR1, CD4, S100A11, RAC2, APOC1, CMTM7, PYCARD, CASP1, TYROBP, CD33, SERPINA1, ARPC1B, SLC15A3, GRN, LAT2, DOCK2, GPX1, SYK, LYN, RBM47, LILRA2, ADORA3, TGFBR1, CSTA, RUNX1, REL, PARVG, CMTM6, SLC2A5, HLA-DMA, CD74, HLA-DRA, HLA-DRB4, PTGS1, HLA-DMB, ADAM28, HLA-DOA, TCIRG1, ARHGAP30, PTPRC, CTSS, MFNG, ABCC4, IL13RA1, TSPO, TNFRSF1B, IL10RB, WDFY4, CCR1, TNFSF13B
